Subunit: PDE8A
Organism: Homo sapiens

Complexes listed under this subunit:
1. PDE8A x2 [PDB; PDB:3ecn]